Oxidative stress-induced Keap1 ↔ Nrf2 pathway
Cell-Autonomous (Cell-Intrinsic) Stress Responses. Walter Gottlieb Land. Damage-Associated Molecular Patterns in Human Diseases. 2018 Mar 28 :377-426. PMC7122488, Fig. 18.4

The oxidative stress-induced Keap1 ↔ Nrf2 pathway. Under non-oxidative homeostatic conditions, the sensor Keap1is bound to the Nrf2 molecule resulting in its polyubiquitination and subsequent degradation via the proteasomal pathway. Oxidative stress modifies the ROS-sensing cysteine residues of Keap1 leading to loss of its polyubiquitination and degradation activity, dissociation of Nrf2 that becomes stabilized and accumulates. Then, Nrf2 translocates to the nucleus and forms a heterodimer with the sMAF transcription factor. The Nrf2/sMAF heterodimer binds to ARE and induces transcription of numerous cytoprotective antioxidant and detoxification genes. ARE antioxidant response element, Keap1 Kelch-like erythroid cell-derived protein with CNC homology (ECH)-associated protein 1, Nrf2 nuclear factor-erythroid 2 p45- related factors 2, sMAF small musculoaponeurotic fibrosarcoma, Ub-Ub-Ub poly-ubiquitin chain. Sources: Refs. [–, , ]

Possible Homo sapiens genes, matched automatically to the figure's text: KEAP1
